# 2-halobenzoate 1,2-dioxygenase electron transfer component
KEGG ortholog K20809
Symbol: cbdC
EC: 1.18.1.3

Reactions catalysed
2-Chlorobenzoate + Oxygen + NADH <=> Cl- + Catechol + NAD+ + CO2 (R01033)

Pathways
Fluorobenzoate degradation (map00364)
Microbial metabolism in diverse environments (map01120)
Degradation of aromatic compounds (map01220)

Functional classification
Enzymes > 1. Oxidoreductases > 1.18  Acting on iron-sulfur proteins as donors > 1.18.1  With NAD+ or NADP+ as acceptor > 1.18.1.3  ferredoxin---NAD+ reductase

Cross-references
COG: COG0633 COG1018
GO: 0008860

References
Haak B et al. Cloning, nucleotide sequence, and expression of the plasmid-encoded genes for the two-component 2-halobenzoate 1,2-dioxygenase from Pseudomonas cepacia 2CBS. J Bacteriol 177:667-75 (1995) PMID:7530709
